S-adenosyl-L-methionine biosynthesis in Neisseria gonorrhoeae (strain ATCC 700825 / FA 1090)

Class: Amino-acid biosynthesis

Sub-pathway: S-adenosyl-L-methionine from L-methionine
Step 1 of 1: S-adenosylmethionine synthase, gene metK (NGO_0106), UniProt Q5FAC0, EC 2.5.1.6
  L-methionine + ATP + H2O = S-adenosyl-L-methionine + phosphate + diphosphate [RHEA:21080]
  Cofactors: Mg(2+), K(+)
  Location: Cytoplasm
  Evidence for the pathway: by sequence model
